# PhuU (phuU, PA4707); also called phuU

Organism: Pseudomonas aeruginosa PAO1
Location: Cytoplasmic Membrane
General function: transport
Specific function: transporter activity

## Gene Ontology
Component: membrane
Function: transporter activity
Process: transport